Crosstalk between circRNAs and the PI3K/AKT signaling pathway in cancer progression
Crosstalk between circRNAs and the PI3K/AKT signaling pathway in cancer progression. Chen Xue, et al. Signal Transduct Target Ther. 2021;6:400. PMC8611092, F1

CircRNAs interact with the PI3K/AKT pathway to regulate cancer progression. Image created with BioRender (https://biorender.com/)

Possible Homo sapiens genes, matched automatically to the figure's text: LINC00632, CDR1-AS, PIK3CA, PIK3CB, PIK3CD, PIK3CG, PIK3R3, PIK3R4, PIK3R5, PIK3R6, PIK3R1, PIK3R2, AKT1, AKT2, AKT3
